# SYCE1+SYCE2+SYCE3+SYCP1+SYCP2+SYCP3+TEX12
Organism: Homo sapiens
Identifier: complex of A1L190_Q15431_Q6PIF2_Q8IZU3_Q8N0S2_Q9BX26_Q9BXU0

Regulation collected from pathway and interaction resources:
- DMC1 (Meiotic recombination protein DMC1 homolog) activates SYCE1+SYCE2+SYCE3+SYCP1+SYCP2+SYCP3+TEX12 [SIGNOR; PMID 10525529]
- RAD51 (DNA repair protein RAD51 homolog 1) activates SYCE1+SYCE2+SYCE3+SYCP1+SYCP2+SYCP3+TEX12 [SIGNOR; PMID 10525529]

Intercellular roles and location: intracellular